Relations of Homo sapiens NUP88 in Comparative Toxicogenomics Database, through Pathway Commons
Gene-to-gene relations here were derived automatically, often by joining two papers through a shared chemical. They need not mean that one gene acts on the other.

NUP88 has its expression controlled by NOG [PMID 27188386]; PPARA [PMID 19710929].
NUP88 has its state changed by CXCL8 [PMID 25435355, 28238931]; HSPA1A [PMID 25435355, 31730894]; OGA.
NUP88 is affected by 1-chloro-2,4-dinitrobenzene [PMID 17374397]; 2-(2-amino-3-methoxyphenyl)chromen-4-one [PMID 20041180]; 4-(ethoxymethylene)-2-phenyloxazol-5-one [PMID 17374397]; FR900359 [PMID 37730182]; LY294002 [PMID 20041180]; Lactic Acid [PMID 30851411]; all-trans-retinoic acid [PMID 33167477]; aristolochic acid A [PMID 33212167]; atrazine [PMID 22378314]; benzo[a]pyrene [PMID 25435355, 30157460]; benzo[a]pyrene diol epoxide I [PMID 20382639]; bisphenol A [PMID 29275510, 31601247]; cobalt dichloride [PMID 19376846]; cyclosporin A [PMID 20106945, 27989131]; deguelin [PMID 33512557]; diethyl maleate [PMID 20041180]; dimethylarsinous acid [PMID 16507463]; dorsomorphin [PMID 27188386]; doxorubicin [PMID 29803840]; enzyme inhibitor [PMID 23301498]; ethyl methanesulfonate [PMID 23649840]; eugenol [PMID 17374397]; formaldehyde [PMID 23649840]; ivermectin [PMID 32959892]; methyl methanesulfonate [PMID 23649840].
NUP88 is affected by methylarsonous acid [PMID 16507463]; nickel sulfate [PMID 16780908, 17374397]; paracetamol [PMID 21420995, 33387578]; pirinixic acid [PMID 19710929]; piroxicam [PMID 21858171]; pyrimidifen [PMID 33512557]; quercetin [PMID 35688186]; rotenone [PMID 33512557]; sodium arsenite [PMID 16507463]; trichostatin A [PMID 28542535]; urethane [PMID 28818685]; valproic acid [PMID 23179753, 25979313, 26272509, 27188386, 29154799].